Histidine methylation of RPL3 by METTL18 that regulates translation elongation (Human)
Organism: Homo sapiens
Type: Gene Ontology causal activity model

Steps, upstream to downstream:
1. protein-L-histidine N-tele-methyltransferase activity, enabled by METTL18 [PMID 33693809]
   input: METTL18 [PMID 33693809]
   occurs in: cytosol [PMID 33693809]
   part of: regulation of translational elongation [PMID 35674491]
   directly positively regulates (+) step 2 (METTL18 protein-L-histidine N-tele-methyltransferase activity) [PMID 33693809]

2. protein-L-histidine N-tele-methyltransferase activity, enabled by METTL18 [PMID 33693809, PMID 35674491]
   input: RPL3 [PMID 33693809]
   occurs in: cytosol [PMID 33693809]
   part of: regulation of translational elongation [PMID 35674491]
   directly positively regulates (+) step 3 (RPL3 structural constituent of ribosome) [PMID 33693809]

3. structural constituent of ribosome, enabled by RPL3 [PMID 12962325, PMID 32669547]
   occurs in: cytosolic ribosome [PMID 32669547]
   part of: cytoplasmic translation [PMID 23636399]

Gene products: METTL18, RPL3